One subsystem of OptFlux repository model Arabidopsis_core_model, a genome-scale metabolic model of Arabidopsis thaliana: 1 reaction and 1 gene.

- Glucose + Adenosine triphosphate -> Glucose 6-phosphate + Adenosine diphosphate + H+, proton in the cytosol. Hexokinase (EC 2.7.1.1), encoded by HXK2 [AT2G19860].

Subsystem: starch degradation, sucrose degradation